# CSNK2B mutation
KEGG variant 1460v1, Homo sapiens
Type: Loss of function
Gene: CSNK2B  casein kinase II subunit beta isoform 1

Variations
- mutations; OmimVar: 115441

Networks
- Epigenetic regulation by Polycomb complexes (nt06523)

Diseases
- Poirier-Bienvenu neurodevelopmental syndrome (H02635)

References
- Poirier K et al. CSNK2B splice site mutations in patients cause intellectual disability with or without myoclonic epilepsy. Hum Mutat 38:932-941 (2017) PMID:28585349
